Foslevodopa and foscarbidopa
KEGG drug D12494
Also called: Vyalev (TN)

[Properties]
- Component: Foslevodopa, (Foscarbidopa hydarate | Foscarbidopa)

[Efficacy]
- Antiparkinsonian

[Metabolism]
- Enzyme: COMT, DDC

[Class]
- Metabolizing enzyme substrate
- DG01592  COMT substrate
- DG03250  DDC substrate

[Classification]
- Anatomical Therapeutic Chemical (ATC) classification > N NERVOUS SYSTEM > N04 ANTI-PARKINSON DRUGS > N04B DOPAMINERGIC AGENTS > N04BA Dopa and dopa derivatives > N04BA07 Foslevodopa and decarboxylase inhibitor
- Therapeutic category of drugs in Japan > 1  Agents affecting nervous system and sensory organs > 11  Agents affecting central nervous system > 116  Antiparkinsonian agents > 1169  Others
- Drug groups > Metabolizing enzyme substrate > DG01592  COMT substrate
- Drug groups > Metabolizing enzyme substrate > DG03250  DDC substrate
- New drug approvals in Japan [br08318.html] > Drugs with new active ingredients
- Drug metabolizing enzymes and transporters [br08309.html] > Drug metabolizing enzymes

[Comment]
- Therapeutic category: 1169
- ATC code: N04BA07
- Product: D12494<JP/US>

[Cross-references]
- PubChem: 497620907
